Reactions recorded in BMDB (Bos taurus)

DG(10:0/16:0/0:0) + Heptadecanoyl CoA => TG(10:0/16:0/17:0) + Coenzyme A; enzyme: diacylglycerol o-acyltransferase 1
DG(8:0/13:0/0:0) + Lauroyl-CoA => TG(8:0/13:0/12:0) + Coenzyme A; enzyme: diacylglycerol o-acyltransferase 1
DG(10:0/13:0/0:0) + Tridecanoyl-CoA => TG(10:0/13:0/13:0) + Coenzyme A; enzyme: diacylglycerol o-acyltransferase 1
DG(10:0/15:0/0:0) + Heptadecanoyl CoA => TG(10:0/15:0/17:0) + Coenzyme A; enzyme: diacylglycerol o-acyltransferase 1
DG(10:0/13:0/0:0) + Palmityl-CoA => TG(10:0/13:0/16:0) + Coenzyme A; enzyme: diacylglycerol o-acyltransferase 1
DG(8:0/13:0/0:0) + Heptadecanoyl CoA => TG(8:0/13:0/17:0) + Coenzyme A; enzyme: diacylglycerol o-acyltransferase 1
DG(10:0/17:0/0:0) + Lauroyl-CoA => TG(10:0/17:0/12:0) + Coenzyme A; enzyme: diacylglycerol o-acyltransferase 1
DG(10:0/16:0/0:0) + Palmityl-CoA => TG(10:0/16:0/16:0) + Coenzyme A; enzyme: diacylglycerol o-acyltransferase 1
DG(10:0/12:0/0:0) + Lauroyl-CoA => TG(10:0/12:0/12:0) + Coenzyme A; enzyme: diacylglycerol o-acyltransferase 1
DG(10:0/19:0/0:0) + Tridecanoyl-CoA => TG(10:0/19:0/13:0) + Coenzyme A; enzyme: diacylglycerol o-acyltransferase 1
DG(8:0/16:0/0:0) + Stearoyl-CoA => TG(8:0/16:0/18:0) + Coenzyme A; enzyme: diacylglycerol o-acyltransferase 1
DG(8:0/14:0/0:0) + Lauroyl-CoA => TG(8:0/14:0/12:0) + Coenzyme A; enzyme: diacylglycerol o-acyltransferase 1
DG(10:0/16:0/0:0) + Lauroyl-CoA => TG(10:0/16:0/12:0) + Coenzyme A; enzyme: diacylglycerol o-acyltransferase 1
DG(8:0/19:0/0:0) + Heptadecanoyl CoA => TG(8:0/19:0/17:0) + Coenzyme A; enzyme: diacylglycerol o-acyltransferase 1
DG(8:0/15:0/0:0) + Lauroyl-CoA => TG(8:0/15:0/12:0) + Coenzyme A; enzyme: diacylglycerol o-acyltransferase 1
DG(10:0/14:0/0:0) + Heptadecanoyl CoA => TG(10:0/14:0/17:0) + Coenzyme A; enzyme: diacylglycerol o-acyltransferase 1
DG(10:0/14:0/0:0) + Stearoyl-CoA => TG(10:0/14:0/18:0) + Coenzyme A; enzyme: diacylglycerol o-acyltransferase 1
DG(8:0/14:0/0:0) + Heptadecanoyl CoA => TG(8:0/14:0/17:0) + Coenzyme A; enzyme: diacylglycerol o-acyltransferase 1
DG(10:0/18:0/0:0) + Tridecanoyl-CoA => TG(10:0/18:0/13:0) + Coenzyme A; enzyme: diacylglycerol o-acyltransferase 1
DG(10:0/18:0/0:0) + Lauroyl-CoA => TG(10:0/18:0/12:0) + Coenzyme A; enzyme: diacylglycerol o-acyltransferase 1
DG(10:0/19:0/0:0) + Palmityl-CoA => TG(10:0/19:0/16:0) + Coenzyme A; enzyme: diacylglycerol o-acyltransferase 1
DG(8:0/13:0/0:0) + Tridecanoyl-CoA => TG(8:0/13:0/13:0) + Coenzyme A; enzyme: diacylglycerol o-acyltransferase 1
DG(8:0/16:0/0:0) + Palmityl-CoA => TG(8:0/16:0/16:0) + Coenzyme A; enzyme: diacylglycerol o-acyltransferase 1
DG(8:0/12:0/0:0) + Lauroyl-CoA => TG(8:0/12:0/12:0) + Coenzyme A; enzyme: diacylglycerol o-acyltransferase 1
DG(8:0/15:0/0:0) + Heptadecanoyl CoA => TG(8:0/15:0/17:0) + Coenzyme A; enzyme: diacylglycerol o-acyltransferase 1
DG(10:0/17:0/0:0) + Heptadecanoyl CoA => TG(10:0/17:0/17:0) + Coenzyme A; enzyme: diacylglycerol o-acyltransferase 1
DG(8:0/17:0/0:0) + Heptadecanoyl CoA => TG(8:0/17:0/17:0) + Coenzyme A; enzyme: diacylglycerol o-acyltransferase 1
DG(8:0/14:0/0:0) + Stearoyl-CoA => TG(8:0/14:0/18:0) + Coenzyme A; enzyme: diacylglycerol o-acyltransferase 1
DG(10:0/19:0/0:0) + Lauroyl-CoA => TG(10:0/19:0/12:0) + Coenzyme A; enzyme: diacylglycerol o-acyltransferase 1
DG(10:0/12:0/0:0) + Tridecanoyl-CoA => TG(10:0/12:0/13:0) + Coenzyme A; enzyme: diacylglycerol o-acyltransferase 1
DG(8:0/16:0/0:0) + Tridecanoyl-CoA => TG(8:0/16:0/13:0) + Coenzyme A; enzyme: diacylglycerol o-acyltransferase 1
DG(8:0/17:0/0:0) + Lauroyl-CoA => TG(8:0/17:0/12:0) + Coenzyme A; enzyme: diacylglycerol o-acyltransferase 1
DG(10:0/16:0/0:0) + Stearoyl-CoA => TG(10:0/16:0/18:0) + Coenzyme A; enzyme: diacylglycerol o-acyltransferase 1
DG(8:0/18:0/0:0) + Stearoyl-CoA => TG(8:0/18:0/18:0) + Coenzyme A; enzyme: diacylglycerol o-acyltransferase 1
DG(10:0/19:0/0:0) + Heptadecanoyl CoA => TG(10:0/19:0/17:0) + Coenzyme A; enzyme: diacylglycerol o-acyltransferase 1
DG(10:0/15:0/0:0) + Stearoyl-CoA => TG(10:0/15:0/18:0) + Coenzyme A; enzyme: diacylglycerol o-acyltransferase 1
DG(8:0/18:0/0:0) + Tridecanoyl-CoA => TG(8:0/18:0/13:0) + Coenzyme A; enzyme: diacylglycerol o-acyltransferase 1
DG(8:0/17:0/0:0) + Palmityl-CoA => TG(8:0/17:0/16:0) + Coenzyme A; enzyme: diacylglycerol o-acyltransferase 1
DG(8:0/19:0/0:0) + Stearoyl-CoA => TG(8:0/19:0/18:0) + Coenzyme A; enzyme: diacylglycerol o-acyltransferase 1
DG(10:0/14:0/0:0) + Tridecanoyl-CoA => TG(10:0/14:0/13:0) + Coenzyme A; enzyme: diacylglycerol o-acyltransferase 1
DG(8:0/12:0/0:0) + Stearoyl-CoA => TG(8:0/12:0/18:0) + Coenzyme A; enzyme: diacylglycerol o-acyltransferase 1
DG(19:0/a-21:0/0:0) + Lauroyl-CoA => TG(19:0/a-21:0/12:0) + Coenzyme A; enzyme: diacylglycerol o-acyltransferase 1
DG(19:0/a-21:0/0:0) + Tridecanoyl-CoA => TG(19:0/a-21:0/13:0) + Coenzyme A; enzyme: diacylglycerol o-acyltransferase 1
DG(19:0/a-21:0/0:0) + Palmityl-CoA => TG(19:0/a-21:0/16:0) + Coenzyme A; enzyme: diacylglycerol o-acyltransferase 1
DG(19:0/a-21:0/0:0) + Heptadecanoyl CoA => TG(19:0/a-21:0/17:0) + Coenzyme A; enzyme: diacylglycerol o-acyltransferase 1
DG(19:0/a-21:0/0:0) + Stearoyl-CoA => TG(19:0/a-21:0/18:0) + Coenzyme A; enzyme: diacylglycerol o-acyltransferase 1
DG(19:0/a-25:0/0:0) + Lauroyl-CoA => TG(19:0/a-25:0/12:0) + Coenzyme A; enzyme: diacylglycerol o-acyltransferase 1
DG(19:0/a-25:0/0:0) + Tridecanoyl-CoA => TG(19:0/a-25:0/13:0) + Coenzyme A; enzyme: diacylglycerol o-acyltransferase 1
DG(19:0/a-25:0/0:0) + Palmityl-CoA => TG(19:0/a-25:0/16:0) + Coenzyme A; enzyme: diacylglycerol o-acyltransferase 1
DG(19:0/a-25:0/0:0) + Heptadecanoyl CoA => TG(19:0/a-25:0/17:0) + Coenzyme A; enzyme: diacylglycerol o-acyltransferase 1
DG(19:0/a-25:0/0:0) + Stearoyl-CoA => TG(19:0/a-25:0/18:0) + Coenzyme A; enzyme: diacylglycerol o-acyltransferase 1
DG(19:0/i-21:0/0:0) + Lauroyl-CoA => TG(19:0/i-21:0/12:0) + Coenzyme A; enzyme: diacylglycerol o-acyltransferase 1
DG(19:0/i-21:0/0:0) + Tridecanoyl-CoA => TG(19:0/i-21:0/13:0) + Coenzyme A; enzyme: diacylglycerol o-acyltransferase 1
DG(19:0/i-21:0/0:0) + Palmityl-CoA => TG(19:0/i-21:0/16:0) + Coenzyme A; enzyme: diacylglycerol o-acyltransferase 1
DG(19:0/i-21:0/0:0) + Heptadecanoyl CoA => TG(19:0/i-21:0/17:0) + Coenzyme A; enzyme: diacylglycerol o-acyltransferase 1
DG(19:0/i-21:0/0:0) + Stearoyl-CoA => TG(19:0/i-21:0/18:0) + Coenzyme A; enzyme: diacylglycerol o-acyltransferase 1
DG(19:0/i-22:0/0:0) + Lauroyl-CoA => TG(19:0/i-22:0/12:0) + Coenzyme A; enzyme: diacylglycerol o-acyltransferase 1
DG(19:0/i-22:0/0:0) + Tridecanoyl-CoA => TG(19:0/i-22:0/13:0) + Coenzyme A; enzyme: diacylglycerol o-acyltransferase 1
DG(19:0/i-22:0/0:0) + Palmityl-CoA => TG(19:0/i-22:0/16:0) + Coenzyme A; enzyme: diacylglycerol o-acyltransferase 1
DG(19:0/i-22:0/0:0) + Heptadecanoyl CoA => TG(19:0/i-22:0/17:0) + Coenzyme A; enzyme: diacylglycerol o-acyltransferase 1